# KPNA6 (karyopherin subunit alpha 6)

Organism: Homo sapiens
Source: CollecTRI2
Regulator class: candidate transcription cofactor
Content: signed links from curated resources and from text mining of abstracts (ExTRI2); counts in brackets are statements of an increase or a decrease

Activated targets (1):
- NFE2L2 (NFE2 like bZIP transcription factor 2): ExTRI2; PMID 21383067

Targets with no sign in the literature, given a positive sign by the database's default rules (1):
- MCM3 (minichromosome maintenance complex component 3): ExTRI2; PMID 24623588
